MNXR185297: reaction in the MetaNetX namespace

Reaction: 2 Holo-Base-off-His-on-Enzymes + 2 triphosphate + Oxidized-Flavoproteins + 4 RH = 2 ATP + 2 Protein-Histidines + Reduced-Flavoproteins + 2 CPD-20918
Not balanced or not checked.

The same reaction in each source database:
- ModelSEED rxn43665: 2 ATP + 2 Protein-Histidines + Reduced-Flavoproteins + 2 CPD-20918 = 3 H+ + 2 Triphosphate + 4 RH + Oxidized-Flavoproteins + 2 Holo-Base-off-His-on-Enzymes
